Organism: Bacillus subtilis 168
Source: SubtiWiki

Genes in order:
1. xpt (BSU_22070): xanthine phosphoribosyltransferase
2. pbuX (BSU_22060): xanthine permease

Termination: G-box
Repressed by: purR
Sigma factor: sigA

Operon: xpt to pbuX operon
